Candidate Homo sapiens genes, from OCR of the figure and alias matching: DKK1, APC, PIGO, CTNNB1

Caption: The canonical (Wnt/β-catenin) pathway. a In the absence of a Wnt signal, cytosolic β-catenin is phosphorylated by a destruction complex comprised of Axin, adenomatous polyposis coli (APC), casein kinase-1α (CK1α), and glycogen synthase kinase-3β (GSK3β). Phosphorylation targets β-catenin for βTrcp-mediated ubiquitination and degradation by the proteasome. In the nucleus, T cell factor/ lymphoid enhancer factor (TCF/LEF) transcription factors are bound to co-repressors such as transducin-like enhancer protein (TLE), c-terminal binding protein (CTBP), and histone deacetylases (HDACs). Nuclear β-catenin is inhibited from binding TCF/LEF through interaction with inhibitor of β-catenin and TCF-4 (ICAT). Canonical signaling may also be inhibited by binding of Dickkopf-1 (DKK-1) to the co-receptor low-density lipoprotein receptor-related protein (LRP) 5/6. b When Wnt signaling is initiated, Axin is recruited to the plasma membrane and LRP 5/6 is phosphorylated by CK1α and GSK3β, leading to activation of Dishevelled (Dvl) and destabilization of the destruction complex. Hypophosphorylated β-catenin accumulates in the cytoplasm and is able to translocate to the nucleus, where it interacts with TCF/LEF to displace its co-repressors and recruit positive co-factors including Bcl9 and Pygopus (Pygo) to activate transcription of Wnt target genes
Paper: Role of β-Catenin/TCF-4 Signaling in HIV Replication and Pathogenesis: Insights to Informing Novel Anti-HIV Molecular Therapeutics. Lisa J. Henderson, et al. J Neuroimmune Pharmacol. ;6(2):10.1007/s11481-011-9266-7. PMC3836044, F1
Pathway figure: Canonical (Wnt/Beta-catenin) pathway
